Cygb (MGI:MGI:2149481)
Organism: Mus musculus
Type: Gene Ontology causal activity model

Other statements:
- Cygb (located in neuron projection) [PMID 14660570]
- Cygb (located in neuronal cell body) [PMID 14660570]